Reactions and enzymes of one metabolic pathway
1. methylarsonous acid + dioxygen + reduced two electron carrier = arsenous acid + methanol + oxidized electron carrier
   enzyme:  (EC 1.13.11.M19)
   note: The product of this reaction was reported to be 2-nitrohydroquinone |CITS: [28936873]|. However, for the reaction to be balanced, the immediate product of the enzyme must be |FRAME: CPD-22661|.; natural substrates, generic
   ids: MetaCyc RXN-22372
Gene names in square brackets are Swiss-Prot proteins with that EC number.

Pathway: methylarsonous acid detoxification III (MetaCyc pathway; reactions matched in BKMS-react)